Source: MetaCyc pathway diagram

Processes:
1. putrescine + 2-oxoglutarate => 4-aminobutanal + glu
   catalysed by: PatA
2. NAD+ + H2O + 4-aminobutanal => 4-aminobutanoate + NADH + 2 H+
   catalysed by: PatD; KauB; betaine aldehyde / aminoaldehyde dehydrogenase [peroxisome]; 4-trimethylaminobutyraldehyde dehydrogenase; guanidinobutyraldehyde dehydrogenase / aminobutyraldehyde dehydrogenase; PuuC

This is the pathway putrescine degradation I

Identifier: PUTDEG-PWY
